MNXR159339: 2-lysophosphatidylcholine O-acyl transferase (18:0/16:0)

Reaction: 1-18:0-2-lysophosphatidylcholine (MNXM1091651) + hexadecanoyl-CoA (MNXM1106160) = Phosphatidylcholine(18:0/16:0) (MNXM1093749) + CoA (MNXM727276)
Not balanced or not checked.
Compounds:
- 1-18:0-2-lysophosphatidylcholine (MNXM1091651; biggM:1agpc180)
- hexadecanoyl-CoA (MNXM1106160; chebi:57379), C37H62N7O17P3S, charge -4, SMILES CCCCCCCCCCCCCCCC(=O)SCCNC(=O)CCNC(=O)[C@H](O)C(C)(C)COP(=O)([O-])OP(=O)([O-])OC[C@H]1O[C@@H](N2C=NC3=C2N=CN=C3N)[C@H](O)[C@@H]1OP(=O)([O-])[O-]
- Phosphatidylcholine(18:0/16:0) (MNXM1093749; biggM:pc180160)
- CoA (MNXM727276; chebi:57287), C21H32N7O16P3S, charge -4, SMILES CC(C)(COP(=O)([O-])OP(=O)([O-])OC[C@H]1O[C@@H](N2C=NC3=C2N=CN=C3N)[C@H](O)[C@@H]1OP(=O)([O-])[O-])[C@@H](O)C(=O)NCCC(=O)NCCS

The same reaction in each source database:
- BiGG LPCAT_STC_PALM_sn2_c (2-lysophosphatidylcholine O-acyl transferase (18:0/16:0)): Coenzyme A + Phosphatidylcholine(18:0/16:0) = Palmitoyl-CoA (n-C16:0CoA) + 1-18:0-2-lysophosphatidylcholine
